Ortholog: synaptonemal complex protein 1
KEGG ortholog K19533
Symbol: SYCP1

Functional classification:
* KEGG Orthology (KO) > Brite Hierarchies > Protein families: genetic information processing > Chromosome and associated proteins
* Chromosome and associated proteins > Eukaryotic type > Meiosis-specific proteins > Synaptonemal complex

Genes in model organisms:
* Homo sapiens (human): SYCP1
* Mus musculus (house mouse): Sycp1
* Rattus norvegicus (rat): Sycp1
* Danio rerio (zebrafish): sycp1

References:
* de Vries FA et al. Mouse Sycp1 functions in synaptonemal complex assembly, meiotic recombination, and XY body formation. Genes Dev 19:1376-89 (2005) PMID:15937223
